MNXR145733: 2,5-dihydro-5-oxofuran-2-acetate lyase (decyclizing)

Reaction: cis,cis-muconate + H(+) = (S)-muconolactone
Mass and charge balanced.
Compounds:
- cis,cis-muconate (MNXM1371012; chebi:32379), C6H4O4, charge -2, SMILES O=C([O-])/C=C\C=C/C(=O)[O-]
- H(+) (MNXM1; mnx:PROTON), H, charge 1, SMILES [H+]
- (S)-muconolactone (MNXM726703; chebi:58736), C6H5O4, charge -1, SMILES O=C([O-])C[C@H]1C=CC(=O)O1
EC numbers: 5.5.1.1 (muconate cycloisomerase)

The same reaction in each source database:
- KEGG R03959 (2,5-dihydro-5-oxofuran-2-acetate lyase (decyclizing)): 2,5-Dihydro-5-oxofuran-2-acetate <=> cis,cis-Muconate
- KEGG R06989 (2,5-dihydro-5-oxofuran-2-acetate lyase (decyclizing)): cis,cis-Muconate <=> (S)-5-Oxo-2,5-dihydrofuran-2-acetate
- MetaCyc MUCONATE-CYCLOISOMERASE-RXN: (+)-muconolactone <= H+ + cis,cis-muconate
- Rhea 30031: (S)-muconolactone = cis,cis-muconate + H(+)
- SABIO-RK 3697: 2,5-Dihydro-5-oxofuran-2-acetate = cis,cis-Muconate
- ModelSEED rxn02782 (2,5-Dihydro-5-oxofuran-2-acetate lyase (decyclizing); 2,5-dihydro-5-oxofuran-2-acetate lyase (decyclizing); 4-carboxymethyl-4-hydroxyisocrotonolactone lyase (decyclizing); CatB; MCI; R03959; cis,cis-muconate cycloisomerase; cis,cis-muconate-lactonizing enzyme; muconate cycloisomerase; muconate cycloisomerase I; muconate lactonizing enzyme): Muconolactone = H+ + cis,cis-Muconate
- ModelSEED rxn15641 (2,5-Dihydro-5-oxofuran-2-acetate lyase (decyclizing); R06989): H+ + cis,cis-Muconate = (S)-5-Oxo-2,5-dihydrofuran-2-acetate
- VMH MUCCYCI: h + cis,cis-Muconate => mucolactone
